L-glutamine degradation II (GLUTAMINEFUM-PWY)

Organism: Pseudomonas aeruginosa PAO1
Source: PAMDB

Proteins
Glutamate synthase [NADPH] large chain (gltB, PA5036); Glutamate synthase [NADPH] small chain (gltD, PA5035)

Metabolites
Hydrogen ion; NADPH; NADP+; alpha-Ketoglutarate; L-glutamate; L-Glutamine